Reaction: 2-Succinylbenzoyl-CoA <-> H2O + 1,4-Dihydroxy-2-naphthoyl-CoA (SABIO-RK)